Hypoxia in Aging and Aging-Related Diseases: Mechanism and Therapeutic Strategies
Hypoxia in Aging and Aging-Related Diseases: Mechanism and Therapeutic Strategies. Yaqin Wei, et al. Int J Mol Sci. 2022 Aug;23(15):8165. PMC9330578, F2

Oxidative stress and hypoxia lead to inflammation and coagulation dysfunction in COPD. Tobacco and bacteria stimulate inflammatory factors such as elevated respiratory NF- κB and IL-1, leading to oxidative stress in airway epithelial cells, which promotes upregulation of HIF-1α gene expression through the PI3K/AKT/mTOR signaling pathway, and HIF-1α entry promotes the expression of factors such as VEGF, FGF-2, and TAT, inducing inflammatory responses and coagulation dysfunction. ROS—reactive oxygen species; VEGF—vascular endothelial growth factor; FGF-2—fibroblast growth factor; PAFR—platelet-activating factor receptor; TAT—thrombin-antithrombin complex.
